Pathway figure: Proposed mechanism: PSMB9 activates the NFKB pathway in IL-1Beta-stimulated chondrocytes
Paper: PSMB9 exacerbates chondrocyte injury in osteoarthritis via activation of the NF-κB pathway. Lianhui Zhao, et al. J Orthop Surg Res. 2026;21(NA). PMC13101164, F8
Automatic matches of the figure's words to Homo sapiens gene names (unchecked): PSMB9, COL2A1, MMP13, REL
Automatic matches of the figure's words to Mus musculus gene names (unchecked): Psmb9, Il1, Col2a1, Mmp13, Rel

Caption: Proposed mechanism: PSMB9 activates the NF-κB pathway in IL-1β-stimulated chondrocytes. Overexpression of PSMB9 may accelerate the degradation of phospho-IκBα (p-IκBα), leading to activation of the NF-κB pathway. This enhances the expression of inflammatory mediators and degradation of the cartilage matrix, thereby exacerbating osteoarthritis. IL-6 may further amplify this process through a positive feedback loop
